IL-3 signaling pathway
Rattus norvegicus pathway, WikiPathways WP319
This pathway was inferred from Homo sapiens pathway WP286(r21281)] with a 87% conversion rate.
Classified as: interleukin-3 signaling pathway

Interleukin-3 belongs to a family of cytokines, which includes IL-5 and GM-CSF. It signals through a receptor complex comprising of an IL-3 specific IL-3 receptor alpha subunit (IL3RA) and a common beta chain, which is shared between all members of this cytokine family. Binding of IL-3 to IL3RA recruits the beta chain to the complex, which activates the JAK/STAT, MAPK and PI 3-kinase signaling modules.

Source: NetPath http://www.netpath.org/pathways?path_id=NetPath_15

NetPath:15 - IL-3 Signaling Pathway.  NetPath (http://www.netpath.org) is a collaborative project between PandeyLab at Johns Hopkins University (http://pandeylab.igm.jhmi.edu) and the Institute of Bioinformatics (http://www.ibioinformatics.org).  If you use this pathway, you must cite the NetPath website until the pathway is published.

http://www.netpath.org

How the pathway is wired:
- Csf2rb -> Il3ra
- Il3ra -> Jak1
- Il3ra -> Jak2
- Jak2 -> Stat5b
- Tec -> Vav1
- D is linked to D
- Pik3cd -> Pik3cd
- Pik3cd -> Pik3r2
- Raf1 -> Map2k1
- Ptpn6 -> PILRB
- Ptpn6 -> Cbl
- Cbl -> Fyn
- Sos1 -> Grb2
- Sos1 -> Mapk9
- Sos1 -> Pak1
- Ptpn11 -> PILRB
- Ptpn11 -> Pik3r1
- Lyn -> Syk
- Prkca -> Prkca (dashed line)
- D -> Bad
- Src -> Src
- Src -> Stat3
- Bcl2 -> Bax
- Mapk1 -> Bcl2
- Mapk1 -> Gata1
- Mapk1 -> Gata2
- Mapk3 -> Gata1
- Mapk3 -> Mapk3 (dashed line)
- Mapk14 is linked to D
- D -> Mapkapk2
- Akt1 -> Bad
- Akt1 -> Creb1
- Bcl2l11 -> Ywhab
- Pxn -> Vcl
- Slc2a1 -> Slc2a1 (dashed line)
- Prkaca -> Bcl2
- Socs2 -> Socs3
- Nfkb1 -> Nfkb1 (dashed line)
- Ptk2 -> Pxn

Also drawn, without a connecting line: Rara; Rxra

Members (101): Il3, Il3ra, Csf2rb, Pik3ca, Pik3cd, Hras, Tec, Vav1, Jak1, Jak2, Ptpn6, Ptpn11, Lyn, Syk, Hck, Fyn, Lck, Stat1, Stat5a, Stat6, Stat5b, Stat3, Rara, Rxra, Pik3r1, Pik3r2, Akt1, Ywhaz, Fes, Cish, Rack1, Prkcb, Shc1, Ywhaq, Ywhab, Gab2, Grb2, Sos1, Inpp5d, Gab1, Rapgef1, Crkl, Cbl, Crk, PILRB, Bad, Bcl2l1, Bcl2, Bax, Bcl2l11, Ppp2ca, Creb1, Ptk2, Pxn, Src, Socs2, Socs3, Dnm1, Vcl, Raf1, Map2k1, Rac1, Rac2, Mapk8, Mapk1, Mapk3, Gata1, Gata2, Prkaca, Pak1, Prkca, Nfkb1, Slc2a1, Tyk2, Gsk3a, Gsk3b, Kcnip3, Mapk7, Foxo1, Hspb1, Mapk14, Atf2, Atf1, Mras, Kras, Rps6kb2, Rap1a, Birc5, Mapkapk2, Spi1, Cdc42, Bmx, Tnfrsf1b, Id1, Selp, Fcer2, Mapk9, Chek1, Matk, Mmp2, Mmp9

Diagram labels: CY->PM; MT->CY; CY->NU; Accession Number: NetPath 15; Receptor; Ligand; Molecule in the pathway; Proteins in a complex interaction; Enzyme complex; Molecular Association; (Protein-protein interaction); Reaction through unknown mechanisms/molecules; Autophosphorylation; Acetylation; Deacetylation; Glycosylation; Methylation; Demethylation; Palmitoylation; Phosphorylation; Dephosphorylation; Proteolytic cleavage; Sumoylation; Desumoylation; Ubiquitination; Deubiquitination; Activation; Inhibition; Recruitment; Control; Translocation; Cytoplasm; Extracellular; Endosome; Endoplasmic reticulum; Golgi apparatus; Mitochondrion; Nucleus; Plasma membrane